MOCO_RNA_motif regulon
Aeromonas salmonicida subsp. salmonicida A449, RegPrecise 3

Biological process: Molybdopterin biosynthesis
Effector: Molybdenum
Regulator family: RF01055
Regulog: MOCO_RNA_motif - Psychromonadaceae/Aeromonadales
Regulator type: RNA regulatory element
Size: 1 genes in 1 operons
Method: comparative genomics reconstruction; positions are relative to the first gene's start codon

Regulated operons:
- moaA. Element: AAAACTAGATGAACT... at -8 (score 92.5). Genes: moaA (ASA_2774): Molybdenum cofactor biosynthesis protein MoaA.
